Organism: Homo sapiens

Regulation collected from pathway and interaction resources:
PRKCA (Protein kinase C alpha type) acts on [this gene product] [PhosphoPoint, PhosphoSite; PMID 10698743]
Phosphorylation at Ser154 by PRKCA [KEA; PMID 10698743]
Phosphorylation at Ser196 by PRKCA [KEA; PMID 10698743]
Binding partners, no direction known: CLTA [IntAct, Lit-BM-17; PMID 16595675]; DRD1 [HINT, HPRD, KEGG, MPPI; PMID 10698743, 11583808]

Intercellular roles and location: cell surface, intracellular, plasma membrane, receptor, transmembrane, transmembrane predicted

Target: CALY
Identifier: Q9NYX4
Protein name: Neuron-specific vesicular protein calcyon